# nsrR regulon

Organism: Escherichia coli str. K-12 substr. MG1655
Source: Abasy Atlas

Activated targets (2):
- moeB (b0826), molybdopterin-synthase adenylyltransferase: strong evidence
- moeA (b0827), molybdopterin molybdenumtransferase: strong evidence

Repressed targets (84):
- cdd (b2143), Cdd: weak evidence
- norR (b2709), NorR DNA-binding transcriptional dual regulator: weak evidence
- yoaG (b1796), predicted protein: weak evidence
- grxD (b1654), glutaredoxin 4: weak evidence
- poxB (b0871), pyruvate oxidase monomer: strong evidence
- tehA (b1429), tellurite resistance protein / ethidium efflux transporter: weak evidence
- tehB (b1430), tellurite methyltransferase: weak evidence
- sufB (b1683), SufB component of SufBCD Fe-S cluster scaffold complex: weak evidence
- sufC (b1682), SufC component of SufBCD Fe-S cluster scaffold complex: weak evidence
- sufA (b1684), Fe-S cluster assembly, scaffold protein: weak evidence
- sufD (b1681), SufD component of SufBCD Fe-S cluster scaffold complex: weak evidence
- sufE (b1679), sulfur acceptor for SufS cysteine desulfurase: weak evidence
- feaB (b1385), FeaB: weak evidence
- dsdC (b2364), DsdC DNA-binding transcriptional dual regulator: weak evidence
- sufS (b1680), L-cysteine desulfurase: weak evidence
- pgpC (b2560), phosphatidylglycerophosphatase C: weak evidence
- feaR (b1384), FeaR DNA-binding transcriptional activator: weak evidence
- mepH (b1655), murein DD-endopeptidase MepH: weak evidence
- lrp (b0889), Lrp transcriptional dual regulator: weak evidence
- ygbA (b2732), predicted protein: weak evidence
- hypE (b2730), hydrogenase maturation protein, carbamoyl dehydratase: weak evidence
- hypD (b2729), HypD, scaffold protein for assembly of the Fe-(CN)2CO cofactor: weak evidence
- hypA (b2726), accessory protein for nickel incorporation into hydrogenase 3: weak evidence
- hypC (b2728), HypC, protein involved in hydrogenase 3 maturation: weak evidence
- hypB (b2727), accessory protein for nickel incorporation into hydrogenase isoenzymes: weak evidence
- ydbD (b1407), protein involved in detoxification of methylglyoxal: weak evidence
- wzzE (b3785), Enterobacterial Common Antigen (ECA) polysaccharide chain length modulation protein: weak evidence
- rfe (b3784), UDP-N-acetylglucosamine--undecaprenyl-phosphate N-acetylglucosaminephosphotransferase: weak evidence
- rplT (b1716), 50S ribosomal subunit protein L20: weak evidence
- waaH (b3615), UDP-glucuronate:LPS(HepIII) glycosyltransferase: weak evidence
- hcr (b0872), NADH oxidoreductase: strong evidence
- rffG (b3788), dTDP-glucose 4,6-dehydratase 2: weak evidence
- hcp (b0873), hybrid-cluster protein: strong evidence
- rffA (b3791), dTDP-4-dehydro-6-deoxy-D-glucose transaminase: weak evidence
- rffM (b3794), UDP-N-acetyl-D-mannosaminuronic acid transferase: weak evidence
- ytfE (b4209), protein involved in repair of stress-damaged iron-sulfur clusters: strong evidence
- yeaR (b1797), conserved protein: weak evidence
- tsgA (b3364), predicted inner membrane transport protein implicated in the response to tellurite and selenite: weak evidence
- sodB (b1656), SodB: weak evidence
- ndh (b1109), NADH:ubiquinone oxidoreductase II: weak evidence
- mhpT (b0353), 3-hydroxyphenylpropionate / 3-hydroxycinnamate:H+ symporter: weak evidence
- pheM (b1715), phenylalanyl-tRNA synthetase (pheST) operon leader peptide: weak evidence
- pheS (b1714), phenylalanyl-tRNA synthetase α-chain: weak evidence
- bamE (b2617), Outer Membrane Protein Assembly Complex - BamE subunit: weak evidence
- nrfC (b4072), formate-dependent nitrite reductase, 4Fe-4S subunit: strong evidence
- dkgB (b0207), methylglyoxal reductase/4-nitrobenzaldehyde reductase/2,5-diketo-D-gluconate reductase: weak evidence
- thrS (b1719), threonyl-tRNA synthetase: weak evidence
- nrfF (b4075), activator of formate-dependent nitrite reductase complex: strong evidence
- nrfG (b4076), NrfG: strong evidence
- nrfD (b4073), formate dependent nitrate reductase - NrfD subunit: strong evidence
- nrfE (b4074), formate-dependent nitrite reductase; possible assembly function: strong evidence
- nrfB (b4071), formate-dependent nitrite reductase - penta-heme cytochrome c: strong evidence
- wzyE (b3793), predicted Wzy protein involved in ECA polysaccharide chain elongation: weak evidence
- nrfA (b4070), formate dependent nitrite reductase - NrfA subunit: strong evidence
- tadA (b2559), tRNA-specific adenosine deaminase monomer: weak evidence
- tcyJ, cystine ABC transporter periplasmic binding protein: strong evidence
- fliZ (b1921), FliZ DNA-binding transcriptional regulator: strong evidence
- infC (b1718), protein chain initiation factor IF-3: weak evidence
- rpmI (b1717), 50S ribosomal subunit protein L35: weak evidence
- ihfA (b1712), integration host factor (IHF), α subunit: weak evidence
- fliA (b1922), RNA polymerase, sigma 28 (sigma F) factor: strong evidence
- hycD (b2722), hydrogenase 3, membrane subunit: weak evidence
- hycE (b2721), hydrogenase 3, large subunit: weak evidence
- hycF (b2720), formate hydrogenlyase complex iron-sulfur protein: weak evidence
- hycG (b2719), hydrogenase 3 and formate hydrogenlyase complex, HycG subunit: weak evidence
- hycA (b2725), regulator of the transcriptional regulator FhlA: weak evidence
- hycB (b2724), hydrogenase 3, Fe-S subunit: weak evidence
- hycC (b2723), hydrogenase 3, membrane subunit: weak evidence
- wecD (b3790), dTDP-4-amino-4,6-dideoxy-D-galactose acyltransferase: weak evidence
- bdcA (b4249), c-di-GMP binding protein involved in biofilm dispersal: weak evidence
- wecF (b4481), TDP-N-acetylfucosamine:lipid II N-acetylfucosaminyltransferase: weak evidence
- hycH (b2718), protein required for maturation of hydrogenase 3: weak evidence
- hycI (b2717), hydrogenase 3 maturation protease: weak evidence
- wecB (b3786), UDP-N-acetylglucosamine 2-epimerase: weak evidence
- aceF (b0115), AceF: weak evidence
- aceE (b0114), subunit of E1p component of pyruvate dehydrogenase complex: weak evidence
- rmlA2 (b3789), glucose-1-phosphate thymidylyltransferase 2: weak evidence
- yeaE (b1781), methylglyoxal reductase: weak evidence
- hmp (b2552), nitric oxide dioxygenase: weak evidence
- pheT (b1713), phenylalanyl-tRNA synthetase β-chain: weak evidence
- rffD (b3787), UDP-N-acetyl-D-mannosamine dehydrogenase: weak evidence
- b4417, ncRNA: strong evidence
- fhlA (b2731), FhlA transcriptional activator: weak evidence
- wzxE (b3792), lipid III flippase: weak evidence

Regulator gene: b4178, DNA-binding transcriptional regulator NsrR
